Ortholog: GDP-L-colitose synthase
KEGG ortholog K21130
Symbol: colC
EC: 1.1.1.356

## Reactions catalysed
- GDP-beta-L-colitose + NAD+ <=> GDP-4-dehydro-3,6-dideoxy-alpha-D-mannose + NADH + H+ (R10420)
- GDP-beta-L-colitose + NADP+ <=> GDP-4-dehydro-3,6-dideoxy-alpha-D-mannose + NADPH + H+ (R10421)

## Pathways
- O-Antigen nucleotide sugar biosynthesis (map00541)
- Metabolic pathways (map01100)
- Biosynthesis of nucleotide sugars (map01250)

## Modules
- GDP-L-Col biosynthesis, GDP-Man => GDP-L-Col (M01017)

## Functional classification
- Enzymes > 1. Oxidoreductases > 1.1  Acting on the CH-OH group of donors > 1.1.1  With NAD+ or NADP+ as acceptor > 1.1.1.356  GDP-L-colitose synthase

## Cross-references
- COG: COG0451

## References
- Alam J et al. Biosynthesis of colitose: expression, purification, and mechanistic characterization of GDP-4-keto-6-deoxy-D-mannose-3-dehydrase (ColD) and GDP-L-colitose synthase (ColC). Biochemistry 43:16450-60 (2004) doi:10.1021/bi0483763
